succinylacetone
organism not stated, Comparative Toxicogenomics Database, MeSH C020804

Succinylacetone results in decreased activity of protein:
- ALAD (PMID 22859313)

Interactions in context:
- [succinylacetone results in decreased activity of ALAD protein] which affects the abundance of Heme (PMID 22859313)
- succinylacetone inhibits the reaction [Hemin results in decreased expression of IREB2 protein] (PMID 12972033)
- [succinylacetone results in decreased chemical synthesis of Heme] inhibits the reaction [Iron results in increased degradation of IREB2 protein] (PMID 12972033)

Effects on cell and tissue processes:
- succinylacetone affects positive regulation of heme biosynthetic process (PMID 10329507)
